adenylyl cyclase 5
Class: enzyme
Family: Adenylyl cyclases (ACs)
Genes: human ADCY5; mouse Adcy5; rat Adcy5

Ligands:
1. FD6 (activator, activation; human; PMID 11602596)
2. NKY80 (inhibitor, inhibition; pIC50 5.2; human; PMID 11602596, 24006339)

Rank order of potency: PKC-evoked phophorylation, Gβγ, Raf-evoked phophorylation|Gαi, Ca2+, PKA-evoked phosphorylation, Gβγ, NO (Human)